MNXR164684: reaction in the MetaNetX namespace

Reaction: NADH + H(+) + 5-deoxy-5-amino-3-dehydroshikimate = 5-Deoxy-5-aminoshikimic acid + NAD(+)
Mass and charge balanced.
EC numbers: 1.1.1

The same reaction in each source database:
- MetaCyc RXN-20253: 5-amino-5-deoxyshikimate + NAD+ <= 5-amino-5-deoxy-3-dehydroshikimate + NADH + H+
